Valine Leucine and Isoleucine Metabolism in Salmonella enterica subsp. enterica serovar Typhimurium str. LT2
Subsystem of STM_v1_0, a genome-scale metabolic model of Salmonella enterica subsp. enterica serovar Typhimurium str. LT2. It holds 15 reactions and 18 genes.

1. Acetolactate synthase, EC 2.2.1.6
   H+ + 2 Pyruvate → (S)-2-Acetolactate + CO2  (cytosol)
   Genes: (ilvN [STM3795] and ilvB [STM3796]) or (ilvG [STM3901] and ilvM [STM3902])

2. Ketol-acid reductoisomerase (2,3-dihydroxy-3-methylbutanoate), EC 1.1.1.86, 1.1.1.383
   (R)-2,3-Dihydroxy-3-methylbutanoate + NADP+ ⇌ (S)-2-Acetolactate + H+ + NADPH  (cytosol)
   Genes: ilvC [STM3909]

3. Dihydroxy-acid dehydratase (2,3-dihydroxy-3-methylbutanoate), EC 4.2.1.9
   (R)-2,3-Dihydroxy-3-methylbutanoate → 3-Methyl-2-oxobutanoate + H2O  (cytosol)
   Genes: ilvD [STM3904]

4. 2-isopropylmalate synthase, EC 2.3.3.13
   3-Methyl-2-oxobutanoate + Acetyl-CoA + H2O → 3-Carboxy-3-hydroxy-4-methylpentanoate + CoA + H+  (cytosol)
   Genes: leuA [STM0113]

5. 2-isopropylmalate hydratase, EC 4.2.1.33
   2-Isopropylmaleate + H2O ⇌ 3-Carboxy-3-hydroxy-4-methylpentanoate  (cytosol)
   Genes: (leuD [STM0110] and leuC [STM0111]) or (STM0329 and STM0330)

6. Valine transaminase, EC 2.6.1.42, 2.6.1.6
   2-Oxoglutarate + L-Valine ⇌ 3-Methyl-2-oxobutanoate + L-Glutamate  (cytosol)
   Genes: ilvE [STM3903]

7. Isoleucine transaminase, EC 2.6.1.42
   2-Oxoglutarate + L-Isoleucine ⇌ (S)-3-Methyl-2-oxopentanoate + L-Glutamate  (cytosol)
   Genes: ilvE [STM3903]

8. Leucine transaminase (irreversible), EC 2.6.1.42, 2.6.1.6, 2.6.1.67
   4-Methyl-2-oxopentanoate + L-Glutamate → 2-Oxoglutarate + L-Leucine  (cytosol)
   Genes: ilvE [STM3903] or tyrB [STM4248]

9. 3-isopropylmalate dehydrogenase, EC 1.1.1.85
   3-Carboxy-2-hydroxy-4-methylpentanoate + NAD+ → 3-Carboxy-4-methyl-2-oxopentanoate + H+ + NADH  (cytosol)
   Genes: leuB [STM0112]

10. 2-Oxo-4-methyl-3-carboxypentanoate decarboxylation, EC 1.1.1.85
   3-Carboxy-4-methyl-2-oxopentanoate + H+ → 4-Methyl-2-oxopentanoate + CO2  (cytosol)
   Genes: leuB [STM0112]

11. 3-isopropylmalate dehydratase, EC 4.2.1.33
   3-Carboxy-2-hydroxy-4-methylpentanoate ⇌ 2-Isopropylmaleate + H2O  (cytosol)
   Genes: (leuD [STM0110] and leuC [STM0111]) or (STM0329 and STM0330)

12. L-threonine deaminase, EC 4.3.1.19
   L-Threonine → 2-Oxobutanoate + Ammonium  (cytosol)
   Genes: tdcB [STM3244] or sdaA [STM1826] or sdaB [STM2971] or ilvA [STM3905]

13. 2-aceto-2-hydroxybutanoate synthase, EC 2.2.1.6
   2-Oxobutanoate + H+ + Pyruvate → (S)-2-Aceto-2-hydroxybutanoate + CO2  (cytosol)
   Genes: (ilvN [STM3795] and ilvB [STM3796]) or (ilvG [STM3901] and ilvM [STM3902])

14. Ketol-acid reductoisomerase (2-Acetolactate), EC 1.1.1.86
   (S)-2-Aceto-2-hydroxybutanoate + H+ + NADPH ⇌ (R)-2,3-Dihydroxy-3-methylpentanoate + NADP+  (cytosol)
   Genes: ilvC [STM3909]

15. Dihydroxy-acid dehydratase (2,3-dihydroxy-3-methylpentanoate), EC 4.2.1.9
   (R)-2,3-Dihydroxy-3-methylpentanoate → (S)-3-Methyl-2-oxopentanoate + H2O  (cytosol)
   Genes: ilvD [STM3904]